Excessive release of glutamate from presynaptic terminals activates BDNF, TrkB, p-MEK1/2 and p-ERK1/2 in postsynaptic neurons
Early intervention with gastrodin reduces striatal neurotoxicity in adult rats with experimentally-induced diabetes mellitus. Yu-Han Qi, et al. Mol Med Rep. 2019 Apr;19(4):3114-3122. PMC6423552, Figure 5

Excessive release of glutamate from presynaptic terminals activates BDNF, TrkB, p-MEK1/2 and p-ERK1/2 in postsynaptic neurons. Excitatory damage may be caused by chronic metabolic diseases, including diabetes mellitus. This may stimulate excessive release of glutamate, which induces a massive influx of calcium mediated by NMDA and α-amino-3-hydroxy-5-methyl-4-isoxazolepropionate receptors in the postsynaptic striatal neurons, thereby activating the MAPK pathway and BDNF. Once BDNF secretion is activated, it binds to its receptor TrkB, localized on the presynaptic and postsynaptic membranes. Presynaptic TrkB receptors are known to mediate the enhancement of glutamate release, whereas postsynaptic TrkB receptors enhance the response of NMDA receptors to calcium ions. Excessive influx of calcium ions into the postsynaptic striatal neurons results in continuous activation of the MAPK and BDNF pathways, which ultimately causes excitatory damage to the striatum. BDNF, brain-derived neurotrophic factor; ERK, extracellular signal regulated kinase; MEK, mitogen-activated protein kinase kinase; NMDA, N-methyl-D-aspartate; p-, phosphorylated; TrKB, tyrosine receptor kinase B.

Candidate Homo sapiens genes, from OCR of the figure and alias matching: MAPK3, MAP2K2, BDNF, MAP2K1, MAPK1, NTRK2
